Organism: Escherichia coli K-12 MG1655
Source: ECMDB

Pathway: sulfur metabolism (butanesulfonate/glycolaldeyde) ---------delete (PW001015)